Cyclosporine (part 1 of 3)
Rattus norvegicus, Comparative Toxicogenomics Database, MeSH D016572

Cyclosporine results in decreased expression of mRNA:
- Ace2, Acss2, Aif1l, Akr1c3, Arap2, Atp2b1, Basp1, Bbln, Bmp4, Ca5b, Calb1, Capn6, Caskin2, Ccdc81, Ccn2, Cdip1, Chst2, Cldn4, Cnnm2, Dcaf6, Ddit4l, Defb1, Dhrs7, Dnajc8, Ecel1, Egf, Emcn, Enpep, Enpp3, Fam81a, Fmo3, Gc, Gdi1, Gfra1, Gtpbp4, Guca2a, Hagh, Hddc2, Hip1r, Hipk2, Hnmt, Hspb6, Ift46, Igfbp1, Irs1, Itfg2, Kifap3, Kifc1, Lamc2, Larp1b, Lcn2, Letm1, Lhx1, Ly6i, Mapkapk2, Muc1, Nherf2, Pals2, Pebp1, Pkp4, Prlr, Rgn, Sbspon, Sfrp2, Slc12a3, Slc16a1, Slc22a13, Slc22a2, Slc25a25, Slc5a5, Slc7a12, Slc7a13, Slco1a1, Slco1a6, Smarca2, Snf8, Stard10, Tex14, Tnfrsf11b, Trib2, Wnk1 (PMID 21865292)
- Abcc3, Abcg1, Abhd4, Acsl1, Agrn, Aifm2, Arhgef10, Bmf, Btg2, Col4a1, Cyp1a2, Dnmbp, Exoc7, Fech, Fgr, Gphn, Herc3, Il17rb, Insig2, Iscu, Keap1, Krt19, Lta, Mafg, Nedd9, Nfe2l2, Ntpcr, Pank1, Pde8a, Pmepa1, Pnpla6, Pygl, Rara, Rnd3, Sesn1, Sik1, Slc25a20, Slco2b1, Sorl1, Spsb1, Sulf2, Taldo1, Trafd1, Txn1, Unkl, Vtcn1, Xbp1, Xpc (PMID 25596134)
- Abcb11, Acadl, Acox2, Apob, Ccnd1, Cpt1a, Cyp1a1, CYP3A4, Cyp4a1, Elovl6, Fabp1, Fads1, Fasn, Gsta2, Gys2, Hmgcr, Hpn, Pcna, Pklr, Ppara, Scd, Slc2a5, Top2a (PMID 19224547)
- Abcc2, Gclc, Gclm (PMID 11589784)
- Crp, Tnf, Vegfa (PMID 24971338)
- Ifng, Il2, Il2ra (PMID 10454224)
- Cxcl10, Rela (PMID 19924402)
- Hmox1, Nfkbia (PMID 33710703)
- Map3k12, Rrad (PMID 18172885)
- Nr1h4, Slc10a1 (PMID 27765674)
- Agtr1a (PMID 14659064)
- Ccl2 (PMID 25051504)
- Pparg (PMID 17461532)
- Ppp3r1 (PMID 18344631)

Cyclosporine results in increased expression of mRNA:
- A2m, Abca1, Abcc2, Adamts1, Adra1d, Angptl6, Areg, Birc3, Btg2, C1qa, C1qb, C1qc, C2, C3, C4b, Capg, Ccl19, Ccl6, Cd44, Cd68, Cdkn1b, Cfi, Ckap4, Cldn4, Cldn7, Clec4a, Clu, Cp, Ctsl, Cxcl10, Cxcl13, Cyp27b1, Egr1, Egr2, F2, Fcgr2a, Fga, Fgb, Fgl2, Gc, Gpnmb, Guca2a, Havcr1, Igfbp1, Igfbp5, Klf5, Klf6, Klk1c10, Klk1c9, Klra5, Lbp, Lcn2, Ly49s7, Mybpc2, Myc, Ppl, Prcp, Ptprz1, Ren, S100a10, S100a4, S100a6, Sele, Serpina3n, Serpine1, Slc34a2, Spp1, Tekt1, Tgm1, Timp1, Vcan (PMID 21865292)
- Aars1, Aldh18a1, Arfgef2, Arl1, Asns, Atf3, Bcat2, Bnip3, Ddit3, Ddit4, Dnajb9, Dpp9, Eif2s2, Eif3c, Eprs1, Mims1, Fam32a, Fbxo22, Gars1, Gbe1, Hspa5, Iars1, Lars1, Man1a2, Me1, Mmp19, Nars1, Ninj1, Pdia5, Pdk1, Phgdh, Plin2, Polr3f, Ppan, Ppp1r15a, Runx1, Sars1, Sdf2l1, Siva1, Slc12a8, Slc1a4, Slc3a2, Slc6a9, Slc7a11, Slc7a5, Sqstm1, Strbp, Tfe3, Tnfrsf21, Tp53inp1, Vegfb, Wars1, Yars1 (PMID 25596134)
- Calr, Canx, Cited2, Cyp51, Eif4ebp1, Gsr, UGT1A6 (PMID 18172885)
- G6pd, Gadd45a, Gstp1, Hmox1, Slc2a3, Txnrd1 (PMID 19224547)
- Bcat1, Lmcd1, Rnd1, Tgfb2 (PMID 23558518)
- Mtor, Pcna, Tgfb1, Tp53 (PMID 24971338)
- Bax, Casp3 (PMID 33710703)
- Flt1, Kdr (PMID 12110003)
- Abcc4 (PMID 27765674)
- Ccl2 (PMID 27585667)
- Ednrb (PMID 25772258)
- Faslg (PMID 10617104)
- Il1b (PMID 25051504)
- Mir34a (PMID 32569592)
- Nfkbia (PMID 19924402)
- Nox4 (PMID 32298299)
- Prkg1 (PMID 16378109)
- Tgfbr1 (PMID 16980036)
- Vegfa (PMID 26276312)

Cyclosporine results in increased expression of protein:
- Junb, Jund, Mapk8 (PMID 10617104)
- Tgfb1, Tgfbr1, Tgfbr2 (PMID 16980036)
- Bax, Nox4 (PMID 32569592)
- Casp3, Il6 (PMID 33710703)
- Ern1, Hspa5 (PMID 20136702)
- Fshb, Lhb (PMID 2128298)
- Nos2, Rela (PMID 19391111)
- Agt (PMID 14659064)
- Cat (PMID 18766458)
- Cryab (PMID 21073006)
- Cyp2c11 (PMID 28899749)
- Ednra (PMID 25656942)
- Ednrb (PMID 25772258)
- Fabp3 (PMID 22878004)
- Fgfr4 (PMID 15770714)
- Il1b (PMID 25051504)
- Il2 (PMID 24462674)
- Il7 (PMID 24971338)
- Mmp2 (PMID 12168785)
- Nfkbia (PMID 19924402)
- Prkg1 (PMID 16378109)
- Ren (PMID 21865292)
- Tnf (PMID 27596067)
- Vegfa (PMID 12110003)

Cyclosporine results in decreased expression of protein:
- Ccl2, Il10, Il1a, Il6, Lep (PMID 25051504)
- Bcl2, Sirt1 (PMID 32569592)
- Cryab, Des (PMID 19540300)
- Ednrb, Ptgs2 (PMID 24462674)
- Ifng, Rela (PMID 19924402)
- Il2, Nfe2l2 (PMID 33710703)
- Alb (PMID 17927767)
- Hmox1 (PMID 16181108)
- Pparg (PMID 17461532)
- Ppp3ca (PMID 18344631)
- Rhcg (PMID 18776723)
- Slc12a3 (PMID 21865292)
- Vegfa (PMID 24971338)

Cyclosporine affects the expression of protein:
- Ccn2, Havcr1, Il2, Mtor, Pcna, Tp53 (PMID 24971338)
- Ggt1, Gpt (PMID 11589784)
- Adipor1 (PMID 28886988)
- Ccl5 (PMID 25051504)

Cyclosporine affects the expression of mRNA:
- Ccn2, Havcr1, Il2, Mki67 (PMID 24971338)
- Bdnf, Ccn3 (PMID 31324950)
- Nefh (PMID 22954530)
- Nppa (PMID 19244478)
- Pdk4 (PMID 25596134)
- Slc22a2 (PMID 22005293)

Cyclosporine results in decreased activity of protein:
- Abcb11, Abcc2 (PMID 15618715)
- ABCB1 (PMID 17609666)
- Abcb1a (PMID 16118767)
- Cat (PMID 17927767)
- Gsr (PMID 19391111)
- Ppif (PMID 26975474)
- Slc10a1 (PMID 33307820)

Cyclosporine affects the activity of protein:
- Ahr, Atf4, Nfe2l2, Pparg, Tp53, Xbp1 (PMID 25596134)
- Abcb1b (PMID 12626638)
- Igf1 (PMID 11548882)

Cyclosporine results in increased activity of protein:
- Casp3 (PMID 17166486)
- Cat (PMID 28886988)
- Gpt (PMID 17461432)
- Mpo (PMID 27596067)

Cyclosporine affects the localization of protein:
- Abcb11 (PMID 12563113)
- Cryab (PMID 19540300)
- Rela (PMID 25772258)

Cyclosporine results in increased secretion of protein:
- Anpep (PMID 7514309)
- Tgfb1 (PMID 15001429)
- Tnf (PMID 28886988)

Cyclosporine results in increased phosphorylation of protein:
- Mapk1, Mapk3 (PMID 25299210)
- Atf2 (PMID 10617104)

Cyclosporine results in increased expression of:
- Bax, Lamp2, Tp53 (PMID 25299210)

Cyclosporine results in decreased secretion of protein:
- Adipoq (PMID 28886988)
- Cycs (PMID 15345483)

Cyclosporine results in decreased expression of:
- S100g, Sod2 (PMID 25299210)

Cyclosporine affects the expression of:
- Bcl2 (PMID 25299210)

Cyclosporine results in increased cleavage of protein:
- Casp3 (PMID 32569592)

Cyclosporine results in decreased expression of mRNA alternative form:
- Wnk1 (PMID 21865292)

Interactions in context:
- Cyclosporine inhibits the reaction [ABCB1 results in decreased susceptibility to Cadmium Chloride] (PMID 10636889)
- [Cyclosporine results in decreased activity of ABCB1 protein] which results in increased uptake of Carvedilol (PMID 17609666)
- [Thioacetamide co-treated with Cyclosporine] results in increased expression of ABCB1 mRNA (PMID 15770714)
- [Cyclosporine results in decreased activity of ABCB11 protein] which results in decreased export of Taurodeoxycholic Acid (PMID 20147439)
- [Cyclosporine results in decreased activity of ABCB11 protein] which results in decreased secretion of Rosuvastatin Calcium (PMID 19853032)
- Cyclosporine inhibits the reaction [ABCB1A protein results in increased export of Paliperidone Palmitate] (PMID 16118767)
- Cyclosporine inhibits the reaction [ABCB1A protein results in increased export of Risperidone] (PMID 16118767)
- Cyclosporine inhibits the reaction [ABCC2 protein affects the transport of mycophenolic acid glucuronide] (PMID 15816878)
- Cyclosporine inhibits the reaction [ABCC2 protein results in increased secretion of Fluo-3] (PMID 9794919)
- Enalapril inhibits the reaction [Cyclosporine results in increased expression of AGT protein] (PMID 14659064)
- Cyclosporine inhibits the reaction [Adenosine Triphosphate results in decreased expression of AGTR1A mRNA] (PMID 21464294)
- Enalapril inhibits the reaction [Cyclosporine results in decreased expression of AGTR1A mRNA] (PMID 14659064)
- [Quercetin co-treated with Vitamin E] inhibits the reaction [Cyclosporine results in decreased expression of ALB protein] (PMID 17927767)
- Quercetin inhibits the reaction [Cyclosporine results in decreased expression of ALB protein] (PMID 17927767)
- Vitamin E inhibits the reaction [Cyclosporine results in decreased expression of ALB protein] (PMID 17927767)
- Cyclosporine inhibits the reaction [Ammonium Chloride results in decreased phosphorylation of BAD protein] (PMID 15036616)
- Cyclosporine inhibits the reaction [[lipopolysaccharide, E. coli O26-B6 co-treated with IGF2R protein] results in increased expression of BAD protein] (PMID 39109785)
- Cyclosporine inhibits the reaction [cypermethrin affects the localization of BAX protein] (PMID 25370934)
- nilotinib inhibits the reaction [Cyclosporine results in increased expression of BAX mRNA] (PMID 33710703)
- nilotinib inhibits the reaction [Cyclosporine results in increased expression of BAX protein] (PMID 33710703)
- Curcumin inhibits the reaction [Cyclosporine results in decreased expression of BCL2 protein] (PMID 32569592)
- Cyclosporine inhibits the reaction [LIF protein results in increased activity of CAMK2A protein] (PMID 11073891)
- Cyclosporine inhibits the reaction [LIF protein results in increased activity of CAMK4 protein] (PMID 11073891)
- Cyclosporine inhibits the reaction [ginsenoside Rb1 inhibits the reaction [alpha-Chlorohydrin results in increased cleavage of CASP1 protein]] (PMID 38373586)
- Curcumin inhibits the reaction [Cyclosporine results in increased cleavage of CASP3 protein] (PMID 32569592)
- Cyclosporine inhibits the reaction [1-Methyl-4-phenylpyridinium results in increased activity of CASP3 protein] (PMID 19135049)
- Cyclosporine inhibits the reaction [Diclofenac results in increased activity of CASP3 protein] (PMID 14599462)
- Cyclosporine inhibits the reaction [Doxorubicin results in increased activity of CASP3 protein] (PMID 15799720)
- Cyclosporine inhibits the reaction [IGF2 protein promotes the reaction [lipopolysaccharide, E. coli O26-B6 results in increased cleavage of CASP3 protein]] (PMID 39109785)
- Cyclosporine inhibits the reaction [[lipopolysaccharide, E. coli O26-B6 co-treated with IGF2R protein] results in increased cleavage of CASP3 protein] (PMID 39109785)
- Cyclosporine inhibits the reaction [lipopolysaccharide, E. coli O26-B6 promotes the reaction [IGF2 protein results in increased cleavage of CASP3 protein]] (PMID 39109785)
- Cyclosporine inhibits the reaction [Lithium Carbonate results in increased activity of CASP3 protein] (PMID 27588890)
- Cyclosporine inhibits the reaction [Paraquat results in increased cleavage of CASP3 protein] (PMID 25947082)
- NGF protein inhibits the reaction [Cyclosporine results in increased activity of CASP3 protein] (PMID 17385075)
- nilotinib inhibits the reaction [Cyclosporine results in increased expression of CASP3 mRNA] (PMID 33710703)
- nilotinib inhibits the reaction [Cyclosporine results in increased expression of CASP3 protein] (PMID 33710703)
- Cyclosporine inhibits the reaction [Doxorubicin results in increased activity of CASP8 protein] (PMID 15799720)
- [acetovanillone co-treated with CAT protein] inhibits the reaction [Cyclosporine results in increased expression of NOX4 mRNA] (PMID 32298299)
- Ascorbic Acid inhibits the reaction [Cyclosporine results in decreased activity of CAT protein] (PMID 19391111)
- CAT protein inhibits the reaction [Cyclosporine results in increased expression of NOX4 mRNA] (PMID 32298299)
- Cyclosporine inhibits the reaction [3-nitropropionic acid results in decreased expression of CAT protein] (PMID 20448265)
- Cyclosporine inhibits the reaction [Puromycin Aminonucleoside results in decreased activity of CAT protein] (PMID 8289993)
- Quercetin inhibits the reaction [Cyclosporine results in decreased activity of CAT protein] (PMID 17927767)
- S-allylcysteine inhibits the reaction [Cyclosporine results in decreased activity of CAT protein] (PMID 19391111)
- [Vitamin E co-treated with Quercetin] inhibits the reaction [Cyclosporine results in decreased activity of CAT protein] (PMID 17927767)
- Vitamin E inhibits the reaction [Cyclosporine results in decreased activity of CAT protein] (PMID 17927767)
- Cyclosporine inhibits the reaction [Phenylephrine results in increased expression of CAV3 mRNA] (PMID 15725944)
- Cyclosporine inhibits the reaction [Phenylephrine results in increased expression of CAV3 protein] (PMID 15725944)
- ethyl 6-(N-(2-chloro-4-fluorophenyl)sulfamoyl)cyclohex-1-ene-1-carboxylate inhibits the reaction [Cyclosporine results in increased expression of CCL2 mRNA] (PMID 27585667)
- [Cyclosporine co-treated with Polylactic Acid-Polyglycolic Acid Copolymer] results in decreased expression of CP protein (PMID 25637670)
- Cyclosporine inhibits the reaction [Thioctic Acid inhibits the reaction [Acetic Acid results in increased expression of CRP protein]] (PMID 26276312)
- Cyclosporine inhibits the reaction [[Calcium co-treated with Phosphates] affects the localization of CYCS protein] (PMID 15985439)
- Cyclosporine inhibits the reaction [IGF2R protein promotes the reaction [lipopolysaccharide, E. coli O26-B6 results in increased expression of CYCS protein]] (PMID 39109785)
- Cyclosporine inhibits the reaction [lipopolysaccharide, E. coli O26-B6 promotes the reaction [IGF2R protein results in increased expression of CYCS protein]] (PMID 39109785)
- Nifedipine promotes the reaction [Cyclosporine results in increased expression of CYP2C11 protein] (PMID 28899749)
- Verapamil inhibits the reaction [Cyclosporine results in increased expression of CYP2C11 protein] (PMID 28899749)
- Cyclosporine inhibits the reaction [Paraquat affects the localization of DIABLO protein] (PMID 25947082)
- Cyclosporine inhibits the reaction [Isoproterenol results in increased activity of EDN1 promoter] (PMID 11435416)
- Celecoxib inhibits the reaction [Cyclosporine results in increased expression of EDNRA protein] (PMID 25656942)
- 3-(4-methylphenylsulfonyl)-2-propenenitrile inhibits the reaction [Cyclosporine results in increased expression of EDNRB mRNA] (PMID 25772258)
- 3-(4-methylphenylsulfonyl)-2-propenenitrile inhibits the reaction [Cyclosporine results in increased expression of EDNRB protein] (PMID 25772258)
- Celecoxib inhibits the reaction [Cyclosporine results in decreased expression of EDNRB protein] (PMID 24462674)
- Celecoxib inhibits the reaction [Cyclosporine results in increased expression of EDNRB protein] (PMID 25656942)
- Dactinomycin inhibits the reaction [Cyclosporine results in increased expression of EDNRB mRNA] (PMID 25772258)
- SB 203580 inhibits the reaction [Cyclosporine results in increased expression of EDNRB mRNA] (PMID 25772258)
- SB 203580 inhibits the reaction [Cyclosporine results in increased expression of EDNRB protein] (PMID 25772258)
- U 0126 inhibits the reaction [Cyclosporine results in increased expression of EDNRB mRNA] (PMID 25772258)
- U 0126 inhibits the reaction [Cyclosporine results in increased expression of EDNRB protein] (PMID 25772258)
- Melatonin promotes the reaction [Cyclosporine results in increased expression of ERN1 protein] (PMID 20136702)
- Cyclosporine inhibits the reaction [Doxorubicin results in increased expression of FASLG mRNA] (PMID 15799720)
- Cyclosporine inhibits the reaction [Doxorubicin results in increased expression of FASLG protein] (PMID 15799720)
- [Thioacetamide co-treated with Cyclosporine] results in decreased expression of FGFR4 protein (PMID 15770714)
- [Hydralazine co-treated with Hydrochlorothiazide] inhibits the reaction [Cyclosporine results in increased expression of FLT1 mRNA] (PMID 12110003)
- nilvadipine inhibits the reaction [Cyclosporine results in increased expression of FLT1 mRNA] (PMID 12110003)
- Testosterone Propionate inhibits the reaction [Cyclosporine results in increased expression of FSHB protein] (PMID 2128298)
- Cyclosporine promotes the reaction [Inositol 1,4,5-Trisphosphate results in increased expression of GATA4 mRNA] (PMID 16259952)
- Sirolimus promotes the reaction [Cyclosporine affects the expression of GGT1 protein] (PMID 11589784)
- Cyclosporine inhibits the reaction [Thioacetamide results in increased expression of GOT1 protein] (PMID 15770714)
- Acetylcysteine inhibits the reaction [Cyclosporine results in increased activity of GPT protein] (PMID 17461432)
- Ascorbic Acid inhibits the reaction [Cyclosporine results in increased activity of GPT protein] (PMID 19391111)
- Cyclosporine inhibits the reaction [Thioacetamide results in increased expression of GPT protein] (PMID 15770714)
- nilotinib inhibits the reaction [Cyclosporine results in increased activity of GPT protein] (PMID 33710703)
- [Quercetin co-treated with Vitamin E] inhibits the reaction [Cyclosporine results in increased activity of GPT protein] (PMID 17927767)
- Quercetin inhibits the reaction [Cyclosporine results in increased activity of GPT protein] (PMID 17927767)
- S-allylcysteine inhibits the reaction [Cyclosporine results in increased activity of GPT protein] (PMID 19391111)
- Sirolimus promotes the reaction [Cyclosporine affects the expression of GPT protein] (PMID 11589784)
- Vitamin E inhibits the reaction [Cyclosporine results in increased activity of GPT protein] (PMID 17927767)
- Cyclosporine inhibits the reaction [ginsenoside Rb1 inhibits the reaction [alpha-Chlorohydrin results in increased cleavage of GSDMD protein]] (PMID 38373586)
- Ascorbic Acid inhibits the reaction [Cyclosporine results in decreased activity of GSR protein] (PMID 19391111)
- nilotinib inhibits the reaction [Cyclosporine results in decreased activity of GSR protein] (PMID 33710703)
- S-allylcysteine inhibits the reaction [Cyclosporine results in decreased activity of GSR protein] (PMID 19391111)
- Cyclosporine inhibits the reaction [Ionomycin results in increased secretion of HEXB protein] (PMID 14499669)
- [Cyclosporine co-treated with cobaltous chloride] results in increased expression of HIF1A protein (PMID 22343435)
- cobaltiprotoporphyrin inhibits the reaction [Cyclosporine results in decreased expression of HMOX1 protein] (PMID 16181108)
- nilotinib inhibits the reaction [Cyclosporine results in decreased expression of HMOX1 mRNA] (PMID 33710703)
- stannous mesoporphyrin promotes the reaction [Cyclosporine results in decreased expression of HMOX1 protein] (PMID 16181108)
- Melatonin promotes the reaction [Cyclosporine results in increased expression of HSPA5 protein] (PMID 20136702)
- Cyclosporine inhibits the reaction [Paraquat affects the localization of HTR2A protein] (PMID 25947082)
- [Ciprofloxacin co-treated with Cyclosporine] results in increased expression of IFNG mRNA (PMID 18337667)
- Cyclosporine inhibits the reaction [IGF1 protein results in increased expression of NPPA mRNA] (PMID 11548882)
- Cyclosporine inhibits the reaction [[IGF2R protein co-treated with lipopolysaccharide, E. coli O26-B6] results in increased expression of IL6 protein] (PMID 39109785)
- Cyclosporine inhibits the reaction [[IGF2R protein co-treated with lipopolysaccharide, E. coli O26-B6] results in increased expression of NPPA protein] (PMID 39109785)
- Cyclosporine inhibits the reaction [[IGF2R protein co-treated with lipopolysaccharide, E. coli O26-B6] results in increased expression of NPPB protein] (PMID 39109785)
- Cyclosporine inhibits the reaction [[IGF2R protein co-treated with lipopolysaccharide, E. coli O26-B6] results in increased expression of TNF protein] (PMID 39109785)
- Cyclosporine inhibits the reaction [IGF2R protein promotes the reaction [lipopolysaccharide, E. coli O26-B6 results in increased expression of NFATC3 protein]] (PMID 39109785)
- Cyclosporine inhibits the reaction [[lipopolysaccharide, E. coli O26-B6 co-treated with IGF2R protein] results in increased expression of MYH7 protein] (PMID 39109785)
- Cyclosporine inhibits the reaction [[lipopolysaccharide, E. coli O26-B6 co-treated with IGF2R protein] results in increased expression of PPP3CA protein] (PMID 39109785)
- Cyclosporine inhibits the reaction [[lipopolysaccharide, E. coli O26-B6 co-treated with IGF2R protein] results in increased phosphorylation of RELA protein] (PMID 39109785)
- nilotinib inhibits the reaction [Cyclosporine results in increased expression of IL1B protein] (PMID 33710703)
- Celecoxib inhibits the reaction [Cyclosporine results in increased expression of IL2 protein] (PMID 24462674)
- nilotinib inhibits the reaction [Cyclosporine results in decreased expression of IL2 protein] (PMID 33710703)
- Cyclosporine inhibits the reaction [dinitrophenyl-human serum albumin conjugate results in increased expression of IL4 protein] (PMID 11233995)
- Cyclosporine inhibits the reaction [IL4 protein promotes the reaction [Ionomycin results in increased expression of TNFRSF4 protein]] (PMID 9766631)
- nilotinib inhibits the reaction [Cyclosporine results in increased expression of IL6 protein] (PMID 33710703)
- Cyclosporine results in increased phosphorylation of and results in increased expression of JUN protein (PMID 10617104)
- Enalapril inhibits the reaction [Cyclosporine results in increased expression of KDR mRNA] (PMID 12110003)
- Losartan inhibits the reaction [Cyclosporine results in increased expression of KDR mRNA] (PMID 12110003)
- Cyclosporine inhibits the reaction [LIF protein results in increased expression of NPPB protein] (PMID 11073891)
- Cyclosporine inhibits the reaction [ginsenoside Rb1 promotes the reaction [alpha-Chlorohydrin results in increased lipidation of and results in increased localization of MAP1LC3B protein]] (PMID 38373586)
- Cyclosporine inhibits the reaction [Phenylephrine results in increased phosphorylation of and results in increased activity of MAPK1 protein] (PMID 16513848)
- Cyclosporine inhibits the reaction [Phenylephrine results in increased phosphorylation of and results in increased activity of MAPK3 protein] (PMID 16513848)
- Cyclosporine inhibits the reaction [[Diamide co-treated with Glutathione] results in increased activity of MGST1 protein] (PMID 18634816)
- Cyclosporine inhibits the reaction [Gallic Acid results in increased activity of MGST1 protein] (PMID 19111564)
- Cyclosporine inhibits the reaction [Thioctic Acid promotes the reaction [Acetic Acid results in increased expression of MIR21 mRNA]] (PMID 26276312)
- Cyclosporine promotes the reaction [Acetic Acid results in increased expression of MIR21 mRNA] (PMID 26276312)
- [Cyclosporine co-treated with Thioctic Acid] promotes the reaction [Acetic Acid results in increased expression of MIR210 mRNA] (PMID 26276312)
- Cyclosporine inhibits the reaction [Acetic Acid results in increased expression of MIR210 mRNA] (PMID 26276312)
- Thioctic Acid inhibits the reaction [Cyclosporine inhibits the reaction [Acetic Acid results in increased expression of MIR210 mRNA]] (PMID 26276312)
- Curcumin inhibits the reaction [Cyclosporine results in increased expression of MIR34A mRNA] (PMID 32569592)
- Ascorbic Acid inhibits the reaction [Cyclosporine results in increased expression of MMP2 protein] (PMID 19391111)
- S-allylcysteine inhibits the reaction [Cyclosporine results in increased expression of MMP2 protein] (PMID 19391111)
- allicin inhibits the reaction [Cyclosporine results in increased activity of MPO protein] (PMID 27596067)
- Cyclosporine inhibits the reaction [[sodium arsenite results in increased abundance of Arsenic] which results in decreased expression of MYH6 mRNA] (PMID 33481702)
- Cyclosporine inhibits the reaction [Caffeine results in increased expression of MYH7 mRNA] (PMID 25093688)
- Cyclosporine inhibits the reaction [[sodium arsenite results in increased abundance of Arsenic] which results in increased expression of MYH7 mRNA] (PMID 33481702)
- Cyclosporine inhibits the reaction [Isoproterenol affects the localization of NFATC1 protein] (PMID 11435416)
- Cyclosporine inhibits the reaction [Phenylephrine results in increased localization of and results in increased activity of NFATC1 protein] (PMID 19349967)
- Cyclosporine inhibits the reaction [Doxorubicin affects the localization of NFATC3 protein] (PMID 15799720)
- Cyclosporine inhibits the reaction [20-hydroxy-5,8,11,14-eicosatetraenoic acid results in increased localization of NFATC4 protein] (PMID 16055480)
- Cyclosporine inhibits the reaction [Phenylephrine results in increased localization of NFATC4 protein] (PMID 16055480)
- nilotinib inhibits the reaction [Cyclosporine results in decreased expression of NFE2L2 protein] (PMID 33710703)
- nilotinib inhibits the reaction [Cyclosporine results in decreased expression of NFKBIA mRNA] (PMID 33710703)
- Cyclosporine inhibits the reaction [ginsenoside Rb1 inhibits the reaction [alpha-Chlorohydrin results in increased expression of NLRP3 protein]] (PMID 38373586)
- Ascorbic Acid inhibits the reaction [Cyclosporine results in increased expression of NOS2 protein] (PMID 19391111)
- Cyclosporine inhibits the reaction [[Adenosine Triphosphate results in increased expression of NOS2 protein] promotes the reaction [NOS2 protein binds to RELA protein]] (PMID 21464294)
- S-allylcysteine inhibits the reaction [Cyclosporine results in increased expression of NOS2 protein] (PMID 19391111)
- acetovanillone inhibits the reaction [Cyclosporine results in increased expression of NOX4 mRNA] (PMID 32298299)
- Curcumin inhibits the reaction [Cyclosporine results in increased expression of NOX4 protein] (PMID 32569592)
- Cyclosporine inhibits the reaction [[sodium arsenite results in increased abundance of Arsenic] which results in increased expression of NPPA mRNA] (PMID 33481702)
- Cyclosporine inhibits the reaction [[sodium arsenite results in increased abundance of Arsenic] which results in increased expression of NPPB mRNA] (PMID 33481702)
- [Calcimycin co-treated with Cyclosporine] results in decreased activity of OTC protein (PMID 3097147)
- Cyclosporine inhibits the reaction [[Calcimycin co-treated with Tetradecanoylphorbol Acetate] promotes the reaction [PRL protein results in increased activity of OTC protein]] (PMID 3097147)
- Cyclosporine inhibits the reaction [Calcimycin promotes the reaction [PRL protein results in increased activity of OTC protein]] (PMID 3097147)
- Cyclosporine inhibits the reaction [Calcimycin promotes the reaction [Tetradecanoylphorbol Acetate results in increased activity of OTC protein]] (PMID 3097147)
- Cyclosporine inhibits the reaction [PRL protein results in increased activity of OTC protein] (PMID 3097147)
- Cyclosporine inhibits the reaction [Tetradecanoylphorbol Acetate promotes the reaction [PRL protein results in increased activity of OTC protein]] (PMID 3097147)
- Cyclosporine promotes the reaction [Tetradecanoylphorbol Acetate results in increased activity of OTC protein] (PMID 3097147)
- [didemnins co-treated with Cyclosporine] results in decreased activity of OTC protein (PMID 3097147)
